Pathway figure: Actin cytoskeleton regulation by GAP-43
Paper: GAP-43 and BASP1 in Axon Regeneration: Implications for the Treatment of Neurodegenerative Diseases. Daayun Chung, et al. Front Cell Dev Biol. 2020;8:567537. PMC7494789, F3
Automatic matches of the figure's words to Homo sapiens gene names (unchecked): SERPINA4, GAP43, PRKCA, PRKCE, PRKCG, PRKCH, PRKCQ, PRKCB, PRKCD, PRKCI, PRKCZ, PRKD3, NCAM1

Caption: Mechanisms of actin cytoskeleton regulation by GAP-43. GAP-43 positively and negatively regulates the actin cytoskeleton through multiple routes of action. GAP-43 promotes growth cone motility and axon outgrowth by (1) recruiting actin-regulating proteins by forming PI(4,5)P2 clusters, (2) interacting with NCAM and spectrin, and (3) stabilizing actin filaments in a PKC-dependent manner. Conversely, m-calpain cleavage product of GAP-43 drives growth cone retraction and collapse through the Gosignaling pathway.
